Organism: Homo sapiens

## Subunits
Short transient receptor potential channel 3 (TRPC3, UniProt Q13507). Thought to form a receptor-activated non-selective calcium permeant cation channel. Probably is operated by a phosphatidylinositol second messenger system activated by receptor tyrosine kinases or G-protein coupled receptors. Activated by diacylglycerol (DAG) in a membrane-delimited fashion, independently of protein kinase C, and by inositol-1,4,5- triphosphate receptors (ITPR) with bound IP3. May also be activated by internal calcium store depletion
Short transient receptor potential channel 4 (TRPC4, UniProt Q9UBN4). Form a receptor-activated non-selective calcium permeant cation channel. Acts as a cell-cell contact-dependent endothelial calcium entry channel. Probably operated by a phosphatidylinositol second messenger system activated by receptor tyrosine kinases or G-protein coupled receptors. Mediates cation entry, with an enhanced permeability to barium over calcium. May also be activated by intracellular calcium store depletion

Enzyme or complex: TRPC3-TRPC4 channel complex, redox-sensitive